A drug

Properties:
  Component: (Lidocaine hydrochloride | Lidocaine hydrochloride monohydrate), Epinephrine bitartrate

Efficacy:
  Anesthetic (topical, dental)

Metabolism:
  Enzyme: CYP1A2, CYP3A4

Interactions:
  Drug interaction

Class:
  Metabolizing enzyme substrate
  DG01892  CYP1A2 substrate
  DG01633  CYP3A/CYP3A4 substrate
  DG02913  CYP3A4 substrate

The drug described above: Lidocaine hydrochloride and epinephrine bitartrate
KEGG drug D04813
Also called: Lidocaine hydrochloride and adrenaline bitartrate; Ora (TN); Lidosite (TN)

Products:
  LIDOCAINE (Septodont), LIDOCAINE (Septodont), LIGNOSPAN FORTE (Septodont), LIGNOSPAN STANDARD (Septodont), LIDOCAINE (Benco Dental), LIDOCAINE (Benco Dental), LIDOCAINE (CareStream Health), LIDOCAINE (CareStream Health), LIDOCAINE (Darby Dental Supply), LIDOCAINE (Darby Dental Supply), XYLOCAINE (Dentsply Pharmaceutical), LIDOCAINE (Henry Schein), LIDOCAINE (Henry Schein), LIDOCAINE (Henry Schein), LIDOCAINE HYDROCHLORIDE AND EPINEPHRINE BITARTRATE (IQ Dental), LIDOCAINE (NDC), LIDOCAINE (Novocol Pharmaceutical of Canada), LIGNOSPAN STANDARD (Novocol Pharmaceutical of Canada), LIGNOSPAN FORTE (Novocol Pharmaceutical of Canada), LIDOCAINE (Novocol Pharmaceutical of Canada), LIDOCAINE HYDROCHLORIDE AND EPINEPHRINE BITARTRATE (Novocol Pharmaceutical of Canada), LIDOCAINE (Patterson Dental), LIDOCAINE (Patterson Dental), LIDOCAINE HCL (Pearson Dental), LIDOCAINE (Safco Dental Supply), OCTOCAINE 100 (Septodont), OCTOCAINE 50 (Septodont)

Classification:
  USP drug classification > Anesthetics > Local Anesthetics > Lidocaine/ Epinephrine
  Therapeutic category of drugs in Japan > 2  Agents affecting individual organs > 27  Dental preparations > 271  Local anesthetics > 2710  Local anesthetics
  Drug groups > Metabolizing enzyme substrate > DG01892  CYP1A2 substrate
  Drug groups > Metabolizing enzyme substrate > DG01633  CYP3A/CYP3A4 substrate > DG02913  CYP3A4 substrate
  Drug metabolizing enzymes and transporters [br08309.html] > Drug metabolizing enzymes

Comment:
  Therapeutic category: 2710
  Product: D04813<JP/US>

Cross-references:
  PubChem: 17398182
